An enzyme

Reaction:
* glycine betaine + NADH + H+ + O2 = N,N-dimethylglycine + formaldehyde + NAD+ + H2O

Reactions in KEGG:
* Betaine + NADH + H+ + Oxygen <=> N,N-Dimethylglycine + NAD+ + Formaldehyde + H2O (R13016)

Substrates:
* glycine betaine; NADH; H+; O2

Products:
* N,N-dimethylglycine; formaldehyde; NAD+; H2O

Pathways:
* Glycine, serine and threonine metabolism (map00260)
* Metabolic pathways (map01100)

This enzyme is glycine betaine monooxygenase.
EC 1.14.13.251
Class: Oxidoreductases > Acting on paired donors, with incorporation or reduction of molecular oxygen > With NADH or NADPH as one donor, and incorporation of one atom of oxygen into the other donor
Systematic name: glycine betaine,NADH:oxygen oxidoreductase (demethylating)
Also called: glycine betaine dioxygenase (incorrect); bmoAB (gene names); gbcAB (gene names)

Comment:
* The enzyme, characterized from the bacteria Pseudomonas aeruginosa and Chromohalobacter salexigens, is involved in a degradation pathway of glycine betaine. It is composed of two subunits - a ferredoxin reductase component that contains FAD, and a terminal oxygenase component that contains a [2Fe-2S] Rieske-type iron-sulfur cluster and a nonheme iron centre.

Orthologs:
* glycine betaine monooxygenase A (gbcA, bmoA, K00479)
* glycine betaine monooxygenase B (gbcB, bmoB, K21832)

History:
* EC 1.14.13.251 created 2022

References:
* Wargo MJ et al. Identification of two gene clusters and a transcriptional regulator required for Pseudomonas aeruginosa glycine betaine catabolism. J Bacteriol 190:2690-9 (2008) PMID:17951379
* Li S et al. Glycine betaine catabolism contributes to Pseudomonas syringae tolerance to hyperosmotic stress by relieving betaine-mediated suppression of compatible solute synthesis. J Bacteriol 195:2415-23 (2013) PMID:23524610
* Shao YH et al. Glycine Betaine Monooxygenase, an Unusual Rieske-Type Oxygenase System, Catalyzes the Oxidative N-Demethylation of Glycine Betaine in Chromohalobacter salexigens DSM 3043. Appl Environ Microbiol 84:e00377-18 (2018) PMID:29703733
